# 2-Hydroxyhepta-2,4-dienedioate + H2O <=> 4-Hydroxy-2-oxo-heptanedioate
KEGG reaction R04895

[Equation]
2-Hydroxyhepta-2,4-dienedioate + H2O <=> 4-Hydroxy-2-oxo-heptanedioate

[Compounds]
- H2O (C00001, H2O)
- 2-Hydroxyhepta-2,4-dienedioate (C05600, C7H8O5)
- 4-Hydroxy-2-oxo-heptanedioate (C05601, C7H10O6)

[Substrate-product pairs]
- 2-Hydroxyhepta-2,4-dienedioate / 4-Hydroxy-2-oxo-heptanedioate (RC02712)

[Enzymes]
- (EC 4.2.1.-)
